# Dibasic calcium phosphate, anhydrous (JAN)
KEGG drug D03302
Also called: Calcium phosphate, dibasic; CalStar (TN)

## Properties
- Formula: HPO4. Ca
- Exact mass: 135.9238
- Mol weight: 136.06

## Efficacy
- Supplement (calcium), Pharmaceutic aid (tablet base)

## Class
- Gastrointestinal agent
- DG01980  Calcium

## Classification
- Anatomical Therapeutic Chemical (ATC) classification > A ALIMENTARY TRACT AND METABOLISM > A12 MINERAL SUPPLEMENTS > A12A CALCIUM > A12AA Calcium > A12AA01 Calcium phosphate
- Classification of Japanese OTC drugs > Nourishing tonics and health supplements > 44 Calcium based drugs
- Risk category of Japanese OTC drugs > Third-class OTC drugs > Inorganic and organic chemicals > Dibasic calcium phosphate
- Drug groups > Gastrointestinal agent > DG01980  Calcium > DG00134  Calcium phosphate

## Comment
- ATC code: A12AA01
- Chemical structure group: DG00134
- Product (DG00134): D00937<JP>

## Cross-references
- CAS: 7757-93-9
- PubChem: 17397453
- LigandBox: D03302
- NIKKAJI: J43.741G
